A compound

[Properties]
* Formula: C16H19N3O11PS2R2

[Reactions]
* 1-(5-O-Phospho-beta-D-ribofuranosyl)-5-(sulfanylcarbonyl)pyridin-1-ium-3-carbonyl adenylate + [Protein]-L-cysteine <=> AMP + this compound (R12064, EC 4.4.1.37)
* this compound <=> [Protein]-dehydroalanine + Pyridinium-3,5-bisthiocarboxylate mononucleotide (R12065, EC 4.4.1.37)

Name of this compound: [Protein]-S-[1-(5-O-phosphono-beta-D-ribofuranosyl)-5-(sulfanylcarbonyl)pyridin-1-ium-3-carbonyl]-L-cysteine
KEGG compound C21881

[Comment]
* Generic compound in reaction hierarchy

[Cross-references]
* PubChem: 375580973
